MNXR96565: CDS 16 0 18 0

Reaction: CTP + Pa hs 16 0 18 0 = diphosphate + Cdpdag hs 16 0 18 0
Not balanced or not checked.
Compounds:
- CTP (MNXM1103718; chebi:37563), C9H12N3O14P3, charge -4, SMILES NC1=NC(=O)N([C@@H]2O[C@H](COP(=O)([O-])OP(=O)([O-])OP(=O)([O-])[O-])[C@@H](O)[C@H]2O)C=C1
- Pa hs 16 0 18 0 (MNXM147250; biggM:pa_hs_16_0_18_0)
- diphosphate (MNXM11; chebi:33019), HO7P2, charge -3, SMILES [H]OP(=O)([O-])OP(=O)([O-])[O-]
- Cdpdag hs 16 0 18 0 (MNXM148141; biggM:cdpdag_hs_16_0_18_0)

The same reaction in each source database:
- BiGG CDS_16_0_18_0 (CDS 16 0 18 0): Diphosphate + Cdpdag hs 16 0 18 0[c] = CTP C9H12N3O14P3 + H+ + Pa hs 16 0 18 0[c]
